A biochemical reaction

Equation
N6-L-Threonylcarbamoyladenine in tRNA + Sulfur donor + 2 S-Adenosyl-L-methionine <=> 2-Methylthio-N6-L-threonylcarbamoyladenine in tRNA + S-Adenosyl-L-homocysteine + L-Methionine + 5'-Deoxyadenosine

Compounds
S-Adenosyl-L-methionine (C00019, C15H22N6O5S)
S-Adenosyl-L-homocysteine (C00021, C14H20N6O5S)
L-Methionine (C00073, C5H11NO2S)
5'-Deoxyadenosine (C05198, C10H13N5O3)
Sulfur donor (C17023)
N6-L-Threonylcarbamoyladenine in tRNA (C20751, C15H21N6O11P(C5H8O6PR)n(C5H8O6PR)n)
2-Methylthio-N6-L-threonylcarbamoyladenine in tRNA (C20752, C16H23N6O11PS(C5H8O6PR)n(C5H8O6PR)n)

Substrate-product pairs
S-Adenosyl-L-methionine / S-Adenosyl-L-homocysteine (RC00003)
S-Adenosyl-L-methionine / L-Methionine (RC00021)
N6-L-Threonylcarbamoyladenine in tRNA / 2-Methylthio-N6-L-threonylcarbamoyladenine in tRNA (RC03221)

Name of this reaction: tRNA (N6-L-threonylcarbamoyladenosine37):sulfur-donor,S-adenosyl-L-methionine C2-methylthiotransferase
KEGG reaction R10649

Enzymes
tRNA (N6-L-threonylcarbamoyladenosine37-C2)-methylthiotransferase (EC 2.8.4.5)

Orthologs
threonylcarbamoyladenosine tRNA methylthiotransferase (CDKAL1, mtaB, K15865): human CDKAL1; Arabidopsis AT1G72090
threonylcarbamoyladenosine tRNA methylthiotransferase MtaB (mtaB, K18707)
